Gps2 (MGI:MGI:1891751)
GO-CAM causal activity model. Organism: Mus musculus.

Annotated activities:
- Gps2 has protein binding; input Rfx4 [physical interaction: PMID 18218630]
Other statements:
- Gps2 (located in nucleus (part of brain)) [direct assay: PMID 18218630]